A human disease entry

Genes:
- ATXN7L3 (ataxin 7 like 3)

This disease is Harel-Tora neurodevelopmental syndrome.
KEGG disease H02995
Category: Congenital malformation

Harel-Tora neurodevelopmental syndrome (HATONS) is a novel syndrome characterized by global motor and language developmental delay, hypotonia and distinctive facial characteristics. It has been reported that mutations in ATXN7L3 cause this syndrome. ATXN7L3 is a component of the deubiquitination (DUB) module of the Spt-Ada-Gcn5 acetyltransferase (SAGA) complex.

Classification:
- Human diseases in ICD-11 classification > 20 Developmental anomalies > LD90  Conditions with disorders of intellectual development as a relevant clinical feature

Cross-references:
- ICD-11: LD90.Y
- OMIM: 621377

References:
- Harel T et al. De novo variants in ATXN7L3 lead to developmental delay, hypotonia and distinctive facial features. Brain 147:2732-2744 (2024) doi:10.1093/brain/awae160
